Organism: Mus musculus
Source: PhosphoSitePlus kinase-substrate dataset
Notation: residue and position, then seven residues on each side, with modifiable residues in lower case

Substrates (1):
- Prkaca (protein kinase, cAMP dependent, catalytic, alpha): Y331 DTSNFDDyEEEEIRV (in vitro)

Kinase: Pdgfra (platelet derived growth factor receptor, alpha polypeptide)
